EIF3L: pathway-derived functional interactions
Reactome functional interaction network. Organism: Homo sapiens.

EIF3L is acted on by [activation, shared input] EIF5.
EIF3L is functionally linked, without direction, to [same complex, shared input] EIF1AX, EIF2S1, EIF2S2, EIF2S3, EIF4A1, EIF4A2, EIF4B, EIF4E, EIF4G1, EIF4H, FAU, PABPC1, RPL13A, RPS10, RPS11, RPS12, RPS13, RPS14, RPS15, RPS15A, RPS16, RPS17, RPS18, RPS19, RPS2, RPS20, RPS21, RPS23, RPS24, RPS25, RPS26, RPS27, RPS27A, RPS28, RPS29, RPS3, RPS3A, RPS4X, RPS4Y1, RPS5, RPS6, RPS7, RPS8, RPS9, RPSA.
EIF3L is functionally linked, without direction, to [same complex] EIF3A, EIF3B, EIF3C, EIF3D, EIF3E, EIF3F, EIF3G, EIF3H, EIF3I, EIF3J, EIF3K, EIF3M.